Pathway: phosphatidylethanolamine biosynthesis
Organism: Brucella anthropi (strain ATCC 49188 / DSM 6882 / CCUG 24695 / JCM 21032 / LMG 3331 / NBRC 15819 / NCTC 12168 / Alc 37) (Ochrobactrum anthropi)

Class: Phospholipid metabolism

Sub-pathway: phosphatidylethanolamine from CDP-diacylglycerol
Step 2 of 2: Phosphatidylserine decarboxylase proenzyme, gene psd (Oant_0556), UniProt A6WWD3, EC 4.1.1.65
  a 1,2-diacyl-sn-glycero-3-phospho-L-serine + H(+) = a 1,2-diacyl-sn-glycero-3-phosphoethanolamine + CO2 [RHEA:20828]
  Cofactors: pyruvate
  Location: Cell membrane; Peripheral membrane protein
  Function: Catalyzes the formation of phosphatidylethanolamine (PtdEtn) from phosphatidylserine (PtdSer).
  Evidence for the pathway: by sequence model
